Equation: (R)-3-phenyllactoyl-CoA = (E)-cinnamoyl-CoA + H2O
Left side:
- (R)-3-phenyllactoyl-CoA [(R)-phenyllactoyl-CoA(4−)]: CHEBI:57254; formula C30H40N7O18P3S, charge -4; SMILES CC(C)(COP(=O)([O-])OP(=O)([O-])OC[C@H]1O[C@@H](n2cnc3c(N)ncnc32)[C@H](O)[C@@H]1OP(=O)([O-])[O-])[C@@H](O)C(=O)NCCC(=O)NCCSC(=O)[C@H](O)Cc1ccccc1
Right side:
- (E)-cinnamoyl-CoA [(E)-cinnamoyl-CoA(4−)]: CHEBI:57252; formula C30H38N7O17P3S, charge -4; SMILES CC(C)(COP(=O)([O-])OP(=O)([O-])OC[C@H]1O[C@@H](n2cnc3c(N)ncnc32)[C@H](O)[C@@H]1OP(=O)([O-])[O-])[C@@H](O)C(=O)NCCC(=O)NCCSC(=O)/C=C/c1ccccc1
- H2O [water]: CHEBI:15377; formula H2O, charge 0; SMILES O
Reaction SMILES (left to right): CC(C)(COP(=O)([O-])OP(=O)([O-])OC[C@H]1O[C@@H](N2C=NC3=C2N=CN=C3N)[C@H](O)[C@@H]1OP(=O)([O-])[O-])[C@@H](O)C(=O)NCCC(=O)NCCSC(=O)[C@H](O)CC1=CC=CC=C1>>CC(C)(COP(=O)([O-])OP(=O)([O-])OC[C@H]1O[C@@H](N2C=NC3=C2N=CN=C3N)[C@H](O)[C@@H]1OP(=O)([O-])[O-])[C@@H](O)C(=O)NCCC(=O)NCCSC(=O)/C=C/C1=CC=CC=C1.[H]O[H]
Status: approved, chemically balanced.

Enzymes curated in Swiss-Prot (2 proteins, 1 organisms):
- Clostridium sporogenes: fldC (Q93AL8; experimental; PMID:10849007, PMID:11967068); fldB (Q93AL9; experimental; PMID:10849007, PMID:11967068)

Literature: PMID:10849007, PMID:29168502, PMID:11967068, PMID:18337824, PMID:15374661

Enzyme classification: EC 4.2.1.175, (R)-3-(aryl)lactoyl-CoA dehydratase
Cross-references: MetaCyc RXN-19883; KEGG R12487
Rhea entry RHEA:38355.
